EC 1.11.1.15, peroxiredoxin (SABIO-RK enzyme)
Other names: thiol-containing-reductant:hydroperoxide oxidoreductase; thioredoxin peroxidase; tryparedoxin peroxidase; alkyl hydroperoxide reductase C22; AhpC; TrxPx; TXNPx; Prx; PRDX
Class: Oxidoreductases > Acting on a peroxide as acceptor (peroxidases) > Peroxidase

Reactions measured:
- 2 R'C(R)SH + t-Butylhydroperoxide <-> H2O + R'C(R)S-S(R)CR' + t-Butanol
- Reduced thioredoxin + H2O2 <-> H2O + Oxidized thioredoxin
- Reduced thioredoxin + Cumene hydroperoxide <-> H2O + Oxidized thioredoxin + 2-Phenyl-2-propanol
- Reduced thioredoxin + t-Butylhydroperoxide <-> H2O + Oxidized thioredoxin + t-Butanol